daf-16-sir-2.1 complex
Organism: Caenorhabditis elegans
Complex Portal accession: CPX-3883
Also called: SIR-2.1/DAF-16 complex

Functions to regulate gene expression and promote longevity in the stress response pathway. Complex most likely sequesters the forkhead transcription factor FOXO/daf-16 (O16850) to the nucleus and thus serves to promote the transcriptional activity of FOXO/daf-16 in response to stress. The 14-3-3 proteins par-5 (P41932) or ftt-2 (P41932) may be required as scaffolding proteins.

Gene Ontology: maintenance of protein location in nucleus (GO:0051457); positive regulation of gene expression (GO:0010628); cellular response to heat (GO:0034605); nucleus (GO:0005634)

Components:
1. daf-16 (Forkhead box protein O, UniProt O16850)
2. sir-2.1 (NAD-dependent protein deacetylase sir-2.1, UniProt Q21921)

EC: 3.5.1.-
Evidence: physical interaction evidence used in manual assertion (ECO:0000353); intact:EBI-966115
References: PMID 16777605